Type: protein
Organism: Homo sapiens

Targets:
- [this protein] down-regulates Apoptosis (phenotype) (indirect). PMID 9393856
- [this protein] down-regulates HIP1 (indirect). PMID 11007801
- [this protein] up-regulates the activity of BAD by binding. PMID 10949026
- [this protein] down-regulates the activity of APAF1 by binding. PMID 9539746
- [this protein] down-regulates BAK1 by binding. PMID 17289999, PMID 9463381
- [this protein] down-regulates BAX by binding. PMID 9670005
- [this protein] down-regulates BECN1 by binding. PMID 17446862
- [this protein] down-regulates the activity of CASP9 by binding. PMID 9539746
- [this protein] down-regulates the activity of VDAC1 by binding. PMID 10365962

Regulator: BCL2L1
Identifier: Q07817
Protein name: Bcl-2-like protein 1